Automatic matches of the figure's words to Homo sapiens gene names (unchecked): LRP6, LRP5, ZNRF3, RNF43, APC, CTNNB1, USP14, CYLD, HECTD1, RNF148, SMURF2, USP15, SMURF1, JADE1

Caption: Ubiquitination-mediated regulation of the core Wnt/β-catenin pathway components. Cell-surface transmembrane ubiquitin E3 ligases ZNRF3 and RNF43 target frizzled for lysosome degradation. UBPY deubiquitinates frizzled to recycle it to the plasma membrane. Palmitolylation and monoubiquitylation regulate LRP6 exit from the endoplasmic reticulum (ER). Multiple ubiquitin E3 ligases target Dvl for degradation, thus negatively regulate Wnt signaling. CYLD and USP14 are deubiquitinases responsible for removing K63-linked polyubiquitin chain of Dvl. RNF146 and Smurf2-mediated ubuiqitination targets Axin for degradation, whereas Smurf1-mediated ubuiqitination of Axin regulates its interaction with LRP5/6. USP15 protects APC from degradative ubuiqitnation. HectD1 modifies APC with K63-linked polyubiquitin chain to promote interaction between APC and Axin. Apart from the β-TrCP-mediated degradative ubiquitination of β-catenin, ubiquitination-mediated by ubiquitin-conjugating enzyme Rad6B increases β-catenin stability. Ubiquitin ligase Jade-1, which is primarily localized in the nucleus, may regulate abundance of the nucleus pool of β-catenin.
Paper: Regulation of Wnt/β-catenin signaling by posttranslational modifications. Chenxi Gao, et al. Cell Biosci. 2014;4:13-13. PMC3977945, Figure 3
Pathway figure: Ubiquitination-mediated regulation of the core Wnt/Beta-catenin pathway components
